CPD0-2351 (cpd26469) in ModelSEED biochemistry

Synonyms: a tRNA precursor with a 5' extension and a long 3' trailer

MetaCyc CPD0-2351

Formed in:
- (nothing) <=> CPD0-2351 (rxn26399, EC 3.1.26.12)
- H2O <=> CPD0-2351 (rxn47200)
Consumed in:
- CPD0-2351 <=> CPD0-2354 + Ribonucleoside-Monophosphates (rxn26074, EC 3.1.13.1)
- CPD0-2351 <=> CPD0-2352 + Nucleoside-Monophosphates (rxn26401, EC 3.1.13.1)
- H2O + CPD0-2351 <=> CPD0-2352 + Nucleoside-Monophosphates (rxn40757, EC 3.1.13.1)
- H2O + CPD0-2351 <=> CPD0-2354 + Ribonucleoside-Monophosphates (rxn47427)